Text mining of the figure suggests these Homo sapiens genes: SAV1, MST1, LATS2, LATS1

Caption: Hippo signaling pathway YAP/TAZ for regulating cell behaviors and tissue regeneration. The Hippo pathway is regulated by an intracellular network relaying a multitude of external inputs. Mechanical stress and cell-extracellular matrix (ECM) adhesion changes can regulate the Hippo pathway through integrin signaling. Activation of the Hippo pathway is associated with the phosphorylation of the core Hippo pathway kinases, including mammal Ste20-like kinase 1 (MST1) and MST2, Salvador 1 (SAV1), MOB1A and MOB1B, large tumor suppressor kinase 1 (LATS1) and LATS2, the transcriptional co-activators Yes-associated protein (YAP) and transcriptional co-activator with PDZ binding motif (TAZ), which leads to proteasomal degradation. Conversely, when the Hippo kinase cascade is not activated, unphosphorylated YAP/TAZ binding with TEAD transcription factor can activate specific genes, regulating ECM remodeling, cellular behaviors (cell attachment, proliferation, migration, and differentiation) and tissue regeneration.
Paper: Decellularized extracellular matrix mediates tissue construction and regeneration. Chuanqi Liu, et al. Front Med. ;16(1):56-82. PMC8976706, F4
Pathway figure: Decellularized extracellular matrix mediates tissue construction and regeneration
